flavanone 2-hydroxylase
KEGG ortholog K13406
Symbol: CYP93B1
EC: 1.14.14.162

Functional classification
- KEGG Orthology (KO) > Brite Hierarchies > Protein families: metabolism > Cytochrome P450
- Enzymes > 1. Oxidoreductases > 1.14  Acting on paired donors, with incorporation or reduction of molecular oxygen > 1.14.14  With reduced flavin or flavoprotein as one donor, and incorporation of one atom of oxygen into the other donor > 1.14.14.162  flavanone 2-hydroxylase
- Cytochrome P450 > Cytochrome P450, plant type > CYP93 family

Cross-references
- GO: 0033771

References
- Akashi T et al. Identification of a cytochrome P450 cDNA encoding (2S)-flavanone 2-hydroxylase of licorice (Glycyrrhiza echinata L.; Fabaceae) which represents licodione synthase and flavone synthase II. FEBS Lett 431:287-90 (1998) PMID:9708921
